Candidate Homo sapiens genes, from OCR of the figure and alias matching: RHOA, PANX1, IL1B

Caption: Scheme of possible signaling pathways involved in regulating the functional state of Cx43 HCs, Panx1 Chs, P2X7Rs and Cx GJs in mesangial cells stimulated with AngII. High AngII concentrations (continuous black arrows) could promote Ca2+ release from the endoplasmic reticulum (ER) and activation of a RhoA/ROCK-dependent pathway through angiotensin type 1 receptors (AT1R). The latter is inhibited by losartan. Once the RhoA/ROCK-dependent pathway is activated, the expression and release of pro-inflammatory cytokines such as TNF-α and IL-1β as well as formation of reactive oxygen species (ROS) that generate thiobarbituric acid reactive substances (TBARS) upon reaction with lipid of cell membranes can occur. The activated RhoA/ROCK-dependent pathway could affect the function of Cx43 HCs by opening them, since Fasudil or Y-27632 (ROCK blockers) inhibit this response. The resulting increase in intracellular Ca2+ can also activate Panx1 Chs and together with activated Cx HCs enable release of ATP to the extracellular medium. Then, the extracellular ATP activates P2X7 receptors that together with Cx43 HCs permit a drastic increase in Ca2+ influx. The resulting intracellular Ca2+ concentration, as already seen in other systems, promote the expression and release of pro-inflammatory cytokines such as TNF-α, IL-1β, and the generation of ROS. The release of ATP and influx of Ca2+ establish a positive feedback loop. This loop is inhibited by different compounds: Apyrase, ATP hydrolase; the mimetic peptide Gap27, a selective Cx43 HCs blocker; A740003, a selective P2X7R blocker or probenecid (PBC), an inhibitor of Panx1 Chs. This increase in the cellular activity caused by AngII, where the RhoA/ROCK pathway could be involved, also reduces cell–cell communication through GJs, further affecting the cellular integrity. Discontinuous red and black arrows indicate cell responses identified in other systems, whereas continuous black arrows denote responses identified in the present work.
Paper: Angiotensin II-Induced Mesangial Cell Damage Is Preceded by Cell Membrane Permeabilization Due to Upregulation of Non-Selective Channels. Gonzalo I. Gómez, et al. Int J Mol Sci. 2018 Apr;19(4):957. PMC5979336, F10
Pathway figure: Scheme of possible signaling pathways involved in regulating the functional state of Cx43 HCs, Panx1 Chs, P2X7Rs and Cx GJs in mesangial cells stimulated with AngII
